Organism: Homo sapiens
Source: PhosphoSitePlus regulatory sites

Modified sites with a known effect (1):
- K660 sumoylation: PELLAPIkVEPDSPS | process: transcription, induced | PMID 17696781

Protein: ZXDC (ZXD family zinc finger C)
Protein type: C2H2-type zinc finger protein
UniProt: Q2QGD7
